Gut microbes and muscle function: can probiotics make our muscles stronger?
Gut microbes and muscle function: can probiotics make our muscles stronger?. Muriel Giron, et al. J Cachexia Sarcopenia Muscle. 2022 Jun;13(3):1460-1476. PMC9178375, F2

How probiotic can be involved in maintaining skeletal muscle health: regulatory signals and metabolites. Probiotics can promote the production of metabolites such as short‐chain fatty acids (SCFAs), secondary bile acids (BAs), and some amino acids that can ultimately modulate muscle function. SCFAs, via their interaction with G protein‐coupled receptor (GPR) 41/13 receptors in the ileum and colon, promote the secretion of glucagon‐like peptide‐1 (GLP‐1) and peptide YY (PYY) by intestinal L cells, which in turn stimulate insulin secretion by the pancreas and improve insulin sensitivity in peripheral organs. At the muscle level, actetate uptake and oxidation as well as its and interaction with GPR receptors leads to phophorylation of AMPK as well as activation of peroxisome proliferator‐activated receptor δ and α. In parallel, insulin, IGF‐1, and amino acids stimulate the phosphoinositide 3‐kinase (PI3K)/protein kinase B (AKT)/mTOR pathway, which increases glucose uptake [via glucose transporter type 4 (GLUT4)], promotes protein synthesis (via activation of S6K), and reduces muscle proteolysis via inhibition of forkhead box O (FOXO) and Unc‐51 like autophagy activating kinase (ULK1) factors. SCFAs can also inhibit HDACs that participated in regulation of expression of various genes in the nucleus, including the expression of nuclear factor‐κB (NF‐κB) pathway‐related genes. Secondary BAs also promote GLP‐1 secretion via activation of G protein‐coupled bile acid receptor, Gpbar1 (TGR5), and play a role in muscle trophicity by mechanisms that still require to be further investigated. 4E‐BP1, eukaryotic translation initiation factor 4E‐binding protein 1; CPT1, carnitine palmitoyltransferase I; eIF‐4E, eukaryotic translation initiation factor 4E; IGF1‐R, insulin‐like growth factor receptor; IRS1, insulin receptor substrate 1; MCT, monocarboxylate transporter; mTORC1, mechanistic target of rapamycin complex 1; P70S6K, p70S6 kinase; PGC‐1α, Pparg coactivator 1 alpha; PPARα, peroxisome proliferator‐activated receptor‐α; Raptor, regulatory‐associated protein of mTOR. Green arrow: activation; red arrow: inhibition.

Text mining of the figure suggests these Homo sapiens genes: PYY, BAS, IRS1, IGF1, IGF1R, ULK1
Text mining of the figure suggests these Mus musculus genes: Pyy, Bas, Irs1, Igf1, Igf1r, Ulk1
